Schwartz-Jampel syndrome
KEGG disease H01777
Category: Nervous system disease; Musculoskeletal disease

Schwartz-Jampel syndrome (SJS) is a rare hereditary disorder with joint contractures, generalized myotonia, skeletal anomalies, and facial dysmorphism. Schwartz-Jampel syndrome (SJS) is a term now applied to 2 different autosomal recessive disorder, sometimes termed SJS type 1 and SJS type 2. SJS type 1 results from mutations in the HSPG2 gene, which encodes perlecan, a major component of basement membranes. It exhibits muscle stiffness, mild muscle weakness, and a number of minor morphological abnormalities. In affected patients, problems with motor development frequently become evident during the first year of life. SJS type 2, also known as Stuve-Wiedemann syndrome, is a genetically distinct disorder with a more severe phenotype.

Genes
* HSPG2 (heparan sulfate proteoglycan 2)

Pathways
* ECM-receptor interaction (hsa04512)
* IGSF CAM signaling (hsa04517)

Networks
* Cytoskeleton in muscle cells (nt06539)
* IgSF CAM signaling (nt06546)

Parent group
* Heparan sulfate proteoglycan gene defects

Classification
* Human diseases in ICD-11 classification > 08 Diseases of the nervous system > Diseases of neuromuscular junction or muscle > Primary disorders of muscles > 8C71  Myotonic disorders
* Pathway-based classification of diseases > Cellular process > nt06539  Cytoskeleton in muscle cells
* Pathway-based classification of diseases > Cellular process > nt06546  IgSF CAM signaling

Comment
* Silverman-Handmaker type of dyssegmental dysplasia is an allelic disorder with a more severe phenotype.
* See also H00462 Stuve-Wiedemann syndrome and H00493 Heparan sulfate proteoglycan gene defects.

Cross-references
* ICD-11: 8C71.1
* MeSH: D010009
* OMIM: 255800

References
* Polat I et al. Schwartz-Jampel syndrome with gastroduodenal bleeding. J Pediatr Neurosci 11:255-257 (2016) doi:10.4103/1817-1745.193351
* Stum M et al. Spectrum of HSPG2 (Perlecan) mutations in patients with Schwartz-Jampel syndrome. Hum Mutat 27:1082-91 (2006) doi:10.1002/humu.20388
